HutC - Caulobacterales
Caulobacterales, RegPrecise 3

Biological process: Histidine utilization
Effector: cis-Urocanic acid
Regulator family: GntR/Others
Regulator type: Transcription factor
Regulation mode: repressor
Genomes: Caulobacter crescentus CB15 (6 genes); Caulobacter sp. K31 (11 genes); Phenylobacterium zucineum HLK1 (10 genes); Caulobacter segnis ATCC 21756 (2 genes)
Most common sites: AATATGTATAGACATATT, AATATGTCTATACATATT, CAAATGTATATACATAGA, GATATGTATAGACATATT, AATATGTCTATACATATC, CTTATGTATATACATGAC

Regulated gene orthologs, most conserved first:
- hutC (Histidine utilization repressor, GntR family): 4 of 4 genomes (CC0962, Caul_2358, PHZ_c1485, Cseg_3332)
- hutH (Histidine ammonia-lyase (EC 4.3.1.3)): 4 of 4 genomes (CC0959, Caul_1297, PHZ_c0466, Cseg_3333)
- hutF (Formiminoglutamic iminohydrolase (EC 3.5.3.13)): 3 of 4 genomes (CC0961, Caul_1299, PHZ_c0464)
- hutI (Imidazolonepropionase (EC 3.5.2.7)): 3 of 4 genomes (CC0960, Caul_1298, PHZ_c0465)
- hutG (N-formylglutamate deformylase (EC 3.5.1.68)): 3 of 4 genomes (CC0958, Caul_1296, PHZ_c0467)
- hutU (Urocanate hydratase (EC 4.2.1.49)): 3 of 4 genomes (CC0957, Caul_1295, PHZ_c0468)
- omp (TonB-dependent receptor): 2 of 4 genomes (Caul_2355, PHZ_c1482)
- Caul_2357 (Optional hypothetical component of omp transporter (PepSY-associated TM helix)): 2 of 4 genomes (Caul_2356, PHZ_c1483)
- hutD (Conserved hypothetical protein related to histidine degradation): 1 of 4 genomes (Caul_1294)
- hutC2 (Histidine utilization repressor, GntR family): 1 of 4 genomes (PHZ_c0463)
